CTP biosynthesis via de novo pathway in Aquifex aeolicus (strain VF5)

Class: Pyrimidine metabolism

Sub-pathway: UDP from UMP (UMPK route)
Step 1 of 1: Uridylate kinase, gene pyrH (aq_713), UniProt O66929, EC 2.7.4.22
  UMP + ATP = UDP + ADP [RHEA:24400]
  Regulation: Allosterically activated by GTP. Inhibited by UTP.
  Location: Cytoplasm
  Function: Catalyzes the reversible phosphorylation of UMP to UDP.
  Evidence for the pathway: by sequence model

Sub-pathway: CTP from UDP
Step 2 of 2: CTP synthase, gene pyrG (aq_1334), UniProt O67353, EC 6.3.4.2
  UTP + L-glutamine + ATP + H2O = CTP + L-glutamate + ADP + phosphate + 2 H(+) [RHEA:26426]
  L-glutamine + H2O = L-glutamate + NH4(+) [RHEA:15889]
  UTP + NH4(+) + ATP = CTP + ADP + phosphate + 2 H(+) [RHEA:16597]
  Regulation: Allosterically activated by GTP, when glutamine is the substrate; GTP has no effect on the reaction when ammonia is the substrate. The allosteric effector GTP functions by stabilizing the protein conformation that binds the tetrahedral intermediate(s) formed during glutamine hydrolysis. Inhibited by the product CTP, via allosteric rather than competitive inhibition.
  Function: Catalyzes the ATP-dependent amination of UTP to CTP with either L-glutamine or ammonia as the source of nitrogen. Regulates intracellular CTP levels through interactions with the four ribonucleotide triphosphates.
  Evidence for the pathway: by sequence model
